Relations of Homo sapiens N-acetylneuraminyl-(2->8)-N-acetylneuraminyl-(2->8)-N-acetylneuraminyl-(2->3)-beta-D-galactosyl-(1->4)-beta-D-glucosyl-(1<->1')-N-acylsphingosine in Recon X, through Pathway Commons
The pairs below are inferred automatically from reactions and complexes. Any citations are for those, not for the pair itself.

N-acetylneuraminyl-(2->8)-N-acetylneuraminyl-(2->8)-N-acetylneuraminyl-(2->3)-beta-D-galactosyl-(1->4)-beta-D-glucosyl-(1<->1')-N-acylsphingosine is produced from CMP-N-acetyl-beta-neuraminate(2-) [PMID 9199191]; alpha-Neu5NAc-(2->8)-alpha-Neu5NAc-(2->3)-beta-D-Gal-(1->4)-beta-D-Glc-(1<->1')-Cer [PMID 9199191].
N-acetylneuraminyl-(2->8)-N-acetylneuraminyl-(2->8)-N-acetylneuraminyl-(2->3)-beta-D-galactosyl-(1->4)-beta-D-glucosyl-(1<->1')-N-acylsphingosine is used to produce UDP(3-) [PMID 1601877]; beta-GalNAc-(1->4)-[alpha-Neu5Ac-(2->8)-alpha-Neu5Ac-(2->8)-alpha-Neu5Ac-(2->3)]-beta-Gal-(1->4)-beta-Glc-(1->1')-Cer [PMID 1601877]; coenzyme A(4-).
N-acetylneuraminyl-(2->8)-N-acetylneuraminyl-(2->8)-N-acetylneuraminyl-(2->3)-beta-D-galactosyl-(1->4)-beta-D-glucosyl-(1<->1')-N-acylsphingosine reacts with UDP-N-acetyl-D-galactosamine(2-) [PMID 1601877]; acetyl-CoA(4-).